Doxazosin
Mus musculus, Comparative Toxicogenomics Database, MeSH D017292

Doxazosin results in increased expression of protein:
- Ddit3 (PMID 22845314)

Doxazosin results in increased cleavage of protein:
- Ptk2 (PMID 22845314)

Interactions in context:
- Doxazosin results in increased cleavage of and results in increased activity of CASP3 protein (PMID 22845314)
- Doxazosin results in increased phosphorylation of and results in increased activity of EPHA2 protein (PMID 22845314)
- [Doxazosin results in increased phosphorylation of and results in increased activity of EPHA2 protein] which results in increased phosphorylation of and results in increased activity of PTPN11 protein (PMID 22845314)
- Lithocholic Acid inhibits the reaction [Doxazosin results in increased phosphorylation of and results in increased activity of EPHA2 protein] (PMID 22845314)

Effects on cell and tissue processes:
- Doxazosin results in increased apoptotic process, in Myocytes, Cardiac, Cell Line (PMID 12515754)
- Doxazosin results in decreased cell population proliferation, in NIH 3T3 Cells (PMID 12515754)
